SETMAR (SET domain and mariner transposase fusion gene)
Signalling relations curated in SPIKE. Organism: Homo sapiens.

Downstream: SETMAR activates (+) the regulation of H3K36-met by H3K36-unmet by methylation, acting on H3K36-unmet [Wu 2010, PMID 20084102]
Downstream: SETMAR activates (+) the regulation of H3K4-met by H3K4-unmet by methylation, acting on H3K4-unmet [Williamson 2008, PMID 18790802] [Wu 2010, PMID 20084102]
Interacts with: SETMAR (Y2H) [PMID 16169070]; SETMAR (Y2H) [PMID 16169070]